L-isoleucine biosynthesis in Chromohalobacter israelensis (strain ATCC BAA-138 / DSM 3043 / CIP 106854 / NCIMB 13768 / 1H11) (Chromohalobacter salexigens)

Class: Amino-acid biosynthesis

Sub-pathway: L-isoleucine from 2-oxobutanoate
Step 2 of 4: Ketol-acid reductoisomerase (NADP(+)), gene ilvC (Csal_0504), UniProt Q1R092, EC 1.1.1.86
  (2R)-2,3-dihydroxy-3-methylbutanoate + NADP(+) = (2S)-2-acetolactate + NADPH + H(+) [RHEA:22068]
  (2R,3R)-2,3-dihydroxy-3-methylpentanoate + NADP(+) = (S)-2-ethyl-2-hydroxy-3-oxobutanoate + NADPH + H(+) [RHEA:13493]
  Cofactors: Mg(2+)
  Function: Involved in the biosynthesis of branched-chain amino acids (BCAA). Catalyzes an alkyl-migration followed by a ketol-acid reduction of (S)-2-acetolactate (S2AL) to yield (R)-2,3-dihydroxy-isovalerate. In the isomerase reaction, S2AL is rearranged via a Mg-dependent methyl migration to produce 3-hydroxy-3-methyl-2-ketobutyrate (HMKB). In the reductase reaction, this 2-ketoacid undergoes a metal-dependent reduction by NADPH to yield (R)-2,3-dihydroxy-isovalerate.
  Evidence for the pathway: by sequence model
Step 3 of 4: Dihydroxy-acid dehydratase, gene ilvD (Csal_2664), UniProt Q1QU47, EC 4.2.1.9
  (2R)-2,3-dihydroxy-3-methylbutanoate => 3-methyl-2-oxobutanoate + H2O [RHEA:24809]
  (2R,3R)-2,3-dihydroxy-3-methylpentanoate => (S)-3-methyl-2-oxopentanoate + H2O [RHEA:27694]
  Cofactors: [2Fe-2S] cluster, Mg(2+)
  Evidence for the pathway: by sequence model
